Reaction: 1,2-Diacyl-sn-glycerol (1-octadecanoyl,2-(9Z)-octadecenoyl, 18:0/18:1(9Z)) (MNXM145575) + octadecenoate (MNXM65309) = Triacylglycerol (18:0/18:1(9Z)/18:1(11Z)) (MNXM728763) + H2O (WATER)
Not balanced or not checked.

The same reaction in each source database:
- ModelSEED: H2O + Triacylglycerol (18:0/18:1(9Z)/18:1(11Z)) = H+ + octadecenoate + 1,2-Diacyl-sn-glycerol (1-octadecanoyl,2-(9Z)-octadecenoyl, 18:0/18:1(9Z))

Names: triacylglycerol acylhydrolase (18:0/18:1(9Z)/18:1(11Z)); R_TAGAH1801819Z18111Z

Source identifiers: ModelSEED rxn35107
MetaNetX MNXR180844
